A KEGG ortholog group

Pathways:
* Neutrophil extracellular trap formation (map04613)
* Alcoholism (map05034)
* Shigellosis (map05131)
* Transcriptional misregulation in cancer (map05202)
* Systemic lupus erythematosus (map05322)

Diseases:
* Giant cell tumor of bone (H01470)
* Bryant-Li-Bhoj neurodevelopmental syndrome (H02617)

Functional classification:
* KEGG Orthology (KO) > Brite Hierarchies > Protein families: genetic information processing > Chromosome and associated proteins
* KEGG Orthology (KO) > Brite Hierarchies > Protein families: signaling and cellular processes > Exosome
* Chromosome and associated proteins > Eukaryotic type > Nucleosome assembly factors > Histones
* Exosome > Exosomal proteins > Exosomal proteins of haemopoietic cells  (B-cell, T-cell, DC-cell, reticulocyte, and mast cell)

The ortholog described above: histone H3
KEGG ortholog K11253
Symbol: H3

Genes in model organisms:
* Homo sapiens (human): H3C14, H3-3A, H3-3B, H3C15, H3Y2, H3Y1, H3-5, H3-7, H3C13, H3-4, H3C1, H3C4, H3C3, H3C6, H3C11, H3C8, H3C12, H3C10, H3C2, H3C7
* Mus musculus (house mouse): Gm6749, Gm47655, Gm44180, H3c14, H3f3a, H3f3b, H3c7, H3c3, H3c4, H3c2, H3c6, H3c10, H3c11, H3c13, H3c1, H3f4, Gm10257, H3f3c, Gm12271, H3f5, H3c15, H3c8
* Drosophila melanogaster (fruit fly): His3:CG31613, His3:CG33803, His3:CG33806, His3:CG33809, His3:CG33812, His3:CG33815, His3:CG33818, His3:CG33821, His3:CG33824, His3:CG33827, His3:CG33830, His3:CG33833, His3:CG33836, His3:CG33839, His3:CG33842, His3:CG33845, His3:CG33848, His3:CG33851, His3:CG33854, His3:CG33857, His3:CG33860, His3:CG33863, His3:CG33866, His3.3A, His3.3B
* Caenorhabditis elegans (nematode): his-45, his-69, his-70, his-49, his-42, his-32, F20D6.9, his-63, his-71, his-6, cpar-1, his-55, his-59, his-40, his-27, his-17, his-2, his-74, his-73, his-72, his-25, his-9, his-13
* Saccharomyces cerevisiae (budding yeast): HHT1, HHT2
* Arabidopsis thaliana (thale cress): HTR12, AT1G09200, AT1G13370, MGH3, AT1G75600, AT3G27360, AT4G40030, AT4G40040, AT5G10390, AT5G10400, AT5G10980, AT5G12910, HTR11, AT5G65360
* Rattus norvegicus (rat): H3f3l1, H3f3c, H4cl3, H3f3a, H4cl1, H3cl, H4cl2, H3f3bl2, H3f3b, 120097727, H3c10, H3c15, H3f3al3, H3-7l, H3c1, Hist1h3b, H3c13, H3f4
* Danio rerio (zebrafish): si:dkey-261m9.8, si:ch1073-429i10.3, si:ch73-36p18.2, si:dkey-108k21.24, si:ch211-113a14.27, 108190746, 108190747, 137489378, 137489384, 137496127, 137496131, 137496132, 137496133, 137496134, 137496136, 137496249, h3f3c, hist2h3ca1, h3f3d, h3-3a, h3f3b.1, si:dkey-23a13.8, hist2h3c, h3c13a, zgc:113984, zgc:173552
* Schizosaccharomyces pombe (fission yeast): hht3, hht2, hht1
* Oryza sativa japonica (Japanese rice): 107276414, 107276524, 4325069, 4333019, 4336000, 4338913, cenH3, 4340006, 4340203, 4349820, 4352069, 4352070, 9269345, 9271591

References:
* Daury L et al. Histone H3.3 deposition at E2F-regulated genes is linked to transcription. EMBO Rep 7:66-71 (2006) doi:10.1038/sj.embor.7400561
* Wells D and Kedes L. Structure of a human histone cDNA: evidence that basally expressed histone genes have intervening sequences and encode polyadenylylated mRNAs. Proc Natl Acad Sci U S A 82:2834-8 (1985) PMID:2859593
